Regulon: CsoR regulon
Species: Listeria welshimeri serovar 6b str. SLCC5334
Database: RegPrecise 3
Biological process: Copper resistance
Effector: Copper ion, (Cu+)
Regulator family: CsoR
Regulator locus tag: lwe1873
Regulog: CsoR - Listeriaceae
Regulator type: Transcription factor
Regulation mode: repressor
Size: 3 genes in 1 operons
Method: comparative genomics reconstruction; positions are relative to the first gene's start codon

Regulated operons:
- csoR-copA-copZ. Site: ATACCTATAGGGGGTAT at -50 (score 7.1). Genes: csoR (lwe1873): Copper-sensing transcriptional repressor; copA (lwe1872): Copper-translocating P-type ATPase (EC 3.6.3.4); copZ (lwe1871): Copper chaperone.
